A lipid-related gene of Rattus norvegicus (LIPID MAPS Proteome Database).

Similarity: Belongs to the phospholipase A2 family
Subcellular Location: Secreted .
GO function: calcium ion binding (IEA); phospholipase A2 activity (IEA)
GO process: lipid catabolic process (IEA); phospholipid metabolic process (IEA)
GO component: extracellular region (IEA)
Domains: Phospholipase A2; Phospholipase A2 domain; Phospholipase A2, active site

Name of this entry: Oc90, otoconin 90 (Rattus norvegicus).